Pathway: glycerol degradation via glycerol kinase pathway
Organism: Staphylococcus epidermidis (strain ATCC 35984 / DSM 28319 / BCRC 17069 / CCUG 31568 / BM 3577 / RP62A)

Class: Polyol metabolism

Sub-pathway: sn-glycerol 3-phosphate from glycerol
Step 1 of 1: Glycerol kinase, gene glpK (SERP0867), UniProt Q5HPP1, EC 2.7.1.30
  glycerol + ATP = sn-glycerol 3-phosphate + ADP + H(+) [RHEA:21644]
  Regulation: Activated by phosphorylation and inhibited by fructose 1,6-bisphosphate (FBP).
  Function: Key enzyme in the regulation of glycerol uptake and metabolism. Catalyzes the phosphorylation of glycerol to yield sn-glycerol 3-phosphate.
  Evidence for the pathway: by sequence model

Sub-pathway: glycerone phosphate from sn-glycerol 3-phosphate (aerobic route)
Step 1 of 1: Aerobic glycerol-3-phosphate dehydrogenase, gene glpD (SERP0868), UniProt Q5HPP0, EC 1.1.5.3
  a quinone + sn-glycerol 3-phosphate = dihydroxyacetone phosphate + a quinol [RHEA:18977]
  Cofactors: FAD
  Location: Cytoplasm
